PyrR - Corynebacteriaceae
Corynebacteriaceae, RegPrecise 3

Biological process: Pyrimidine metabolism
Effector: PyrR
Regulator family: RF00515
Regulator type: RNA regulatory element
Genomes: Corynebacterium efficiens YS-314 (6 genes); Corynebacterium glutamicum ATCC 13032 (6 genes); Corynebacterium diphtheriae NCTC 13129 (6 genes); Corynebacterium jeikeium K411 (6 genes); Corynebacterium aurimucosum ATCC 700975 (6 genes); Corynebacterium kroppenstedtii DSM 44385 (6 genes)

Regulated gene orthologs, most conserved first:
- pyrR (Uracil phosphoribosyltransferase (EC 2.4.2.9) / Pyrimidine operon regulatory protein PyrR): 6 of 6 genomes (CE1733, cg1817, DIP1335, jk1026, cauri_1175, ckrop_0993)
- pyrB (Aspartate carbamoyltransferase (EC 2.1.3.2)): 6 of 6 genomes (CE1732, cg1816, DIP1334, jk1025, cauri_1176, ckrop_3001)
- pyrC (Dihydroorotase (EC 3.5.2.3)): 6 of 6 genomes (CE1731, cg1815, DIP1333, jk1024, cauri_1177, ckrop_0992)
- carA (Carbamoyl-phosphate synthase small chain (EC 6.3.5.5)): 6 of 6 genomes (CE1730, cg1814, DIP1332, jk1023, cauri_1178, ckrop_0991)
- carB (Carbamoyl-phosphate synthase large chain (EC 6.3.5.5)): 6 of 6 genomes (CE1729, cg1813, DIP1331, jk1022, cauri_1179, ckrop_0990)
- pyrF (Orotidine 5'-phosphate decarboxylase (EC 4.1.1.23)): 6 of 6 genomes (CE1728, cg1812, DIP1330, jk1021, cauri_1180, ckrop_0989)
